Av/b3 integrin
Type: complex
Organism: Homo sapiens
Identifier: SIGNOR-C177
Members: ITGB3, ITGAV

Curated causal relations that act on it:
ECM (stimulus) up-regulates Av/b3 integrin (complex).
  Evidence (PMID 30889378; Homo sapiens): Upon binding to the extracellular matrix (ECM), the integrins organize the cytoskeleton and activate intracellular signaling, regulating complex cellular behaviors, including survival, proliferation, migration, and various cell fate transitions

ACAN (Aggrecan core protein) up-regulates the activity of Av/b3 integrin (complex) by binding.
  Evidence (PMID 16051604; Homo sapiens, chondrocyte cell line): Cartilage Oligomeric Matrix Protein/Thrombospondin 5 Supports Chondrocyte Attachment through Interaction with Integrins We show that COMP/TSP5 can support chondrocyte attachment and that the RGD sequence in COMP/TSP5 and the integrin receptors alpha5beta1 and alphaVbeta3 on the chondrocytes are involved in mediating this attachment. The interactions of COMP/TSP5 with the integrins are dependent on COMP/TSP5 conformation.

Kindlin (protein family: FERMT3, FERMT2, FERMT1) up-regulates the activity of Av/b3 integrin (complex) by binding.
  Evidence (PMID 29544897; Homo sapiens): Kindlins bind with β-integrin cytoplasmic tails and execute broad biological functions including directed cell migration, proliferation, differentiation and survival.

LGALS3 (Galectin-3) up-regulates the activity of Av/b3 integrin (complex) by binding.
  Evidence (PMID 32745890; Homo sapiens, pancreatic cancer cell): Oncogenic RAS requires a protein scaffold to induce downstream signaling and macropinocytosis, three separate studies have identified upstream and downstream regulators that help drive this process in cancer cells. Anchorage-independent growth of cancer cells is supported by avb3 integrins which can be clustered by the extracellular lectin, galectin-3 to drive mutant RAS-mediated macropinocytosis for nutrient supplementation and growth of anchorage-independent cells. Secreted galectin-3 was found to bind to the N-glycans on surface avb3 integrins, clustering the integrins on the surface of the nonadherent cells for the recruit- ment of mutant KRAS as a signaling platform for inducing macropinocytosis

MFGE8 (Lactadherin) up-regulates the activity of Av/b3 integrin (complex) by binding.
  Evidence (PMID 31958465; Rattus norvegicus): Milk fat globule-EGF factor 8 (MFGE8), a protein known as lactadherin in humans, contains C domains interacting with extracellular matrices and epidermal growth factor–like domains with an RGD motif binding to integrins αvβ3 and αvβ5.

PTN (Pleiotrophin) up-regulates the activity of Av/b3 integrin (complex) by binding.
  Evidence (PMID 24694599; Homo sapiens): MK induces migration of osteoblastic cells and neurite outgrowth of embryonic neurons through the α4β1- and α6β1-integrins which can be inhibited by anti-α4 antibody and anti-α6 antibody respectively.53) Unlike MK, PTN interacts with integrin ανβ3, and the binding is cell adhesion motif-RGD independent.

SPP1 (Osteopontin) up-regulates Av/b3 integrin (complex) by binding.
  Evidence (PMID 10835423; Homo sapiens): Among others, vitronectin (vn)1- (11, 13, 14) and osteopontin (opn)-coated (15-20) substrates have been shown to support cell adhesion via avb3.

TGFB1 (Transforming growth factor beta-1 proprotein) up-regulates the activity of Av/b3 integrin (complex) by binding.
  Evidence (PMID 21900405; Homo sapiens): The LAPs of TGF-β1 and TGF-β3 contain RGD sequences near the carboxyl termini. The TGF-β1 form of LAP (LAP1) binds the RGD-binding integrins αvβ1, αvβ3, αvβ5, αvβ6, αvβ8, and α8β1, and LAP3 binds αvβ6 and αvβ8

TGFBI (Transforming growth factor-beta-induced protein ig-h3) up-regulates the activity of Av/b3 integrin (complex) by binding.
  Evidence (PMID 26387839): BIGH3 binds molecules of the ECM, including fibronectin, laminin and different collagens ( Hashimoto et al., 1997 ; Hanssen et al., 2003) and serves as a ligand for several integrins BIGH3 has been shown to interact with α3β1, αvβ3, αvβ5, α1β1, α6β4 and α7β1 integrin heterodimers

TLN1 (Talin-1) up-regulates the activity of Av/b3 integrin (complex) by binding.
  Evidence (PMID 19118207; Mus musculus, blood platelet): Over the past 10 years, the binding of talin to the cytoplasmic tail of integrin-β subunits has been established to have a key role in integrin activation. Binding of the phosphotyrosinebinding (PTB)-domain-like subdomain of the protein 4.1, ezrin, radixin, moesin (FERM) domain of talin to the conserved WxxxNP(I/L)Y motif of the β-integrin tail permits additional weaker interactions between talin and the membrane-proximal region of the tail that trigger integrin activation, probably through the disruption of inhibitory interactions between α- and β-subunit cytoplasmic tails.

TNC (Tenascin) up-regulates the activity of Av/b3 integrin (complex) by binding.
  Evidence (PMID 38058842; Homo sapiens, pancreatic adenocarcinoma cell line): TNC is shown to bind to integrin receptors expressed in adjacent PAAD cells, thereby inducing EMT. In addition, TNC expression in CAFs had significant positive correlations with ITGαV, ITGβ1, or ITGβ3 expression in cancer cells, which supports our speculations that the TNC-integrin signaling axis promotes the EMT pathway in cancer cells.

DOK1 (Docking protein 1) down-regulates the activity of Av/b3 integrin (complex) by binding.
  Evidence (PMID 19118207; Homo sapiens): Integrins also bind to many PTBdomain-containing proteins (Calderwood et al., 2003) – including Dok1 and integrincytoplasmic-domain-associated protein 1 (ICAP1) – and these can compete with talin for binding to integrin and so can impair activation

ITGB1BP1 (Integrin beta-1-binding protein 1) down-regulates the activity of Av/b3 integrin (complex) by binding.
  Evidence (PMID 19118207; Homo sapiens): Integrins also bind to many PTBdomain-containing proteins (Calderwood et al., 2003) – including Dok1 and integrincytoplasmic-domain-associated protein 1 (ICAP1) – and these can compete with talin for binding to integrin and so can impair activation

ITGAV (Integrin alpha-V) is a component of Av/b3 integrin (complex).
  Evidence (PMID 16988024): Integrins are one of the major families of cell adhesion receptors (Humphries, 2000; Hynes, 2002). All integrins are non-covalently-linked, heterodimeric molecules containing an α and a β subunit. Both subunits are type I transmembrane proteins, containing large extracellular domains and mostly short cytoplasmic domains (Springer and Wang, 2004; Arnaout et al., 2005). Mammalian genomes contain 18 α subunit and 8 β subunit genes, and to date 24 different α,β combinations have been identified at the protein level. Although some subunits only appear in a single heterodimer, twelve integrins contain the β1 subunit, and five contain αV.

ITGB3 (Integrin beta-3) is a component of Av/b3 integrin (complex).
  Evidence (PMID 16988024): Integrins are one of the major families of cell adhesion receptors (Humphries, 2000; Hynes, 2002). All integrins are non-covalently-linked, heterodimeric molecules containing an α and a β subunit. Both subunits are type I transmembrane proteins, containing large extracellular domains and mostly short cytoplasmic domains (Springer and Wang, 2004; Arnaout et al., 2005). Mammalian genomes contain 18 α subunit and 8 β subunit genes, and to date 24 different α,β combinations have been identified at the protein level. Although some subunits only appear in a single heterodimer, twelve integrins contain the β1 subunit, and five contain αV.